Enzyme: RK
Species: Ovis aries
Database: iPTMnet
Note: the organism is that of the substrates

Substrates (phosphorylation sites) (1):
- RHO (rhodopsin): S334 (UniProt); S338 (UniProt); S343 (UniProt); T335 (UniProt); T336 (UniProt); PMID 6466303
